PURINE SYNTHESIS in Cricetulus griseus
Subsystem of iCHOv1, a genome-scale metabolic model of Cricetulus griseus. It holds 13 reactions and 6 genes.

reaction | equation | compartment | EC | gene rule | PMID
Adenosine kinase | Adenosine + GTP => AMP + GDP + H+ | cytosol | - | - | -
Adenosine kinase | Adenosine + DGTP => AMP + DGDP + H+ | cytosol | - | - | -
Glutamine phosphoribosyldiphosphate amidotransferase | L-Glutamine + H2O + 5-Phospho-alpha-D-ribose 1-diphosphate => L-Glutamate + Diphosphate + 5-Phospho-beta-D-ribosylamine | cytosol | 2.4.2.14 | Ppat | -
Phosphoribosylglycinamide synthase | ATP + Glycine + 5-Phospho-beta-D-ribosylamine <=> ADP + N1-(5-Phospho-D-ribosyl)glycinamide + H+ + Phosphate | cytosol | 6.3.4.13 | Gart | -
Phosphoribosylglycinamide formyltransferase | 10-Formyltetrahydrofolate + N1-(5-Phospho-D-ribosyl)glycinamide <=> N2-Formyl-N1-(5-phospho-D-ribosyl)glycinamide + H+ + 5,6,7,8-Tetrahydrofolate | cytosol | 2.1.2.2 | Gart | -
Phosphoribosylformylglycinamidine synthase | ATP + N2-Formyl-N1-(5-phospho-D-ribosyl)glycinamide + L-Glutamine + H2O => ADP + 2-(Formamido)-N1-(5-phospho-D-ribosyl)acetamidine + L-Glutamate + H+ + Phosphate | cytosol | 6.3.5.3 | Pfas | -
Phosphoribosylaminoimidazole synthase | ATP + 2-(Formamido)-N1-(5-phospho-D-ribosyl)acetamidine => ADP + 5-amino-1-(5-phospho-D-ribosyl)imidazole + 2 H+ + Phosphate | cytosol | 6.3.3.1 | Gart | -
Phosphoribosylaminoimidazole carboxylase | 5-amino-1-(5-phospho-D-ribosyl)imidazole + CO2 <=> 5-amino-1-(5-phospho-D-ribosyl)imidazole-4-carboxylate + H+ | cytosol | 4.1.1.21 | Paics | -
Phosphoribosylaminoimidazolesuccinocarboxamide synthase | 5-amino-1-(5-phospho-D-ribosyl)imidazole-4-carboxylate + L-Aspartate + ATP <=> (S)-2-[5-Amino-1-(5-phospho-D-ribosyl)imidazole-4-carboxamido]succinate + ADP + H+ + Phosphate | cytosol | 6.3.2.6 | Paics | -
Adenylosuccinate lyase | (S)-2-[5-Amino-1-(5-phospho-D-ribosyl)imidazole-4-carboxamido]succinate => 5-Amino-1-(5-Phospho-D-ribosyl)imidazole-4-carboxamide + Fumarate | cytosol | 4.3.2.2 | Adsl | -
Phosphoribosylaminoimidazolecarboxamide formyltransferase | 10-Formyltetrahydrofolate + 5-Amino-1-(5-Phospho-D-ribosyl)imidazole-4-carboxamide <=> 5-Formamido-1-(5-phospho-D-ribosyl)imidazole-4-carboxamide + 5,6,7,8-Tetrahydrofolate | cytosol | 2.1.2.3 | Atic | -
IMP cyclohydrolase | 5-Formamido-1-(5-phospho-D-ribosyl)imidazole-4-carboxamide => H2O + IMP | cytosol | 2.1.2.3, 3.5.4.10 | Atic | -
Insosine kinase | ATP + Inosine => ADP + H+ + IMP | cytosol | 2.7.1.73 | - | -

Genes: Adsl, Atic, Paics, Gart, Ppat, Pfas